PLEC: innate immunity interactions
Curated in InnateDB. Organism: Homo sapiens.

- BMI1 physically associates with PLEC (physical association). coimmunoprecipitation, epithelial cell, prostate gland, PMID 24457600
- EEB physically associates with PLEC (physical association). anti bait coimmunoprecipitation, epithelial cell, prostate gland, PMID 24457600